MNXR190569: Betaine lipid synthase (3-amino-3-carboxypropyltransferase) (18:1(9Z)/18:1(9Z))

Reaction: S-methyl-5'-thioadenosine (MNXM1101977) + Diacylglycerolhomoserine (18:1(9Z)/18:1(9Z)) (MNXM148222) = S-adenosyl-L-methionine (MNXM1363767) + 1,2-Diacyl-sn-glycerol (1,2-di-(9Z)-octadecenoyl, 18:1(9Z)/18:1(9Z)) (MNXM145565)
Not balanced or not checked.

The same reaction in each source database:
- BiGG ACPT1819Z1819Z (Betaine lipid synthase (3-amino-3-carboxypropyltransferase) (18:1(9Z)/18:1(9Z))): 5-Methylthioadenosine + H+ + Diacylglycerolhomoserine (18:1(9Z)/18:1(9Z)) = S-Adenosyl-L-methionine + 1,2-Diacyl-sn-glycerol (1,2-di-(9Z)-octadecenoyl, 18:1(9Z)/18:1(9Z))
- ModelSEED rxn34846 (betaine lipid synthase (3-amino-3-carboxypropyltransferase) (18:1(9Z)/18:1(9Z)); R_ACPT1819Z1819Z): S-Adenosyl-L-methionine + 1,2-Diacyl-sn-glycerol (1,2-di-(9Z)-octadecenoyl, 18:1(9Z)/18:1(9Z)) = H+ + 5-Methylthioadenosine + diacylglycerolhomoserine (18:1(9Z)/18:1(9Z))
